MNXR164114: reaction in the MetaNetX namespace

Reaction: hnu + AMP + firefly oxyluciferin-dioxetanone = O2 + (D-firefly luciferyl)adenylate
Not balanced or not checked.
Compounds:
- hnu (MNXM517; chebi:30212)
- AMP (MNXM728294; chebi:456215), C10H12N5O7P, charge -2, SMILES NC1=NC=NC2=C1N=CN2[C@@H]1O[C@H](COP(=O)([O-])[O-])[C@@H](O)[C@H]1O
- firefly oxyluciferin-dioxetanone (MNXM818589; metacycM:CPD-20239), C11H6N2O4S2, charge 0, SMILES O=C1OOC12CSC(C1=NC3=CC=C(O)C=C3S1)=N2
- O2 (MNXM735438; chebi:15379), O2, charge 0, SMILES O=O
- (D-firefly luciferyl)adenylate (MNXM818570; metacycM:CPD-20210), C21H19N7O9PS2, charge -1, SMILES NC1=NC=NC2=C1N=CN2[C@@H]1O[C@H](COP(=O)([O-])OC(=O)[C@H]2CSC(C3=NC4=CC=C(O)C=C4S3)=N2)[C@@H](O)[C@H]1O

The same reaction in each source database:
- MetaCyc RXN-18877: (D-firefly luciferyl)adenylate + dioxygen => firefly oxyluciferin-dioxetanone + AMP + H+ + hν
